Subunit: TP53BP2
Organism: Homo sapiens

Complexes listed under this subunit:
- TP53BP2, HIF1AN [PDB; PDB:6hkp]